Metabolic fate of glucose in rats with traumatic brain injury and pyruvate or glucose treatments: A NMR spectroscopy study
Metabolic fate of glucose in rats with traumatic brain injury and pyruvate or glucose treatments: A NMR spectroscopy study. Katsunori Shijo, et al. Neurochem Int. ;102:66-78. PMC5218972, F4

The overall changes in metabolite labeling in the first turn of the TCA cycle and the relative incorporation of 13C label via different metabolic pathways in the injured cortex + hippocampus of CCI-injured animals following SAL or fuel treatment compared to Sham injury non-treated controls. In the SAL treated CCI-injured animals oxidative metabolism via both PC and PDH was reduced resulting in reduced 13C labeling of glutamate and glutamine (red arrows). In addition, the relative contribution of the PPP + PR pathway to lactate labeling was increased (red arrow) although this did not significantly increase the 13C lactate pool compared to Sham-controls. Following SP treatment, CCI-injured animals had increased lactate labeling via glycolysis and the PPP + PR pathway (red arrows). Glutamate and glutamine labeling via PDH and PC was similar to Sham-controls (green arrows) indicating improved neuronal and astrocyte metabolism compared to SAL. Similar to the SP group, EP treatment results in an increase in lactate labeling via glycolysis and the PPP + PR pathway (red arrows). However, oxidative metabolism via PDH was reduced (red arrows). In contrast, glutamate and glutamine labeling via PC was similar to Sham-controls (green arrow) suggesting improved astrocyte metabolism. With GLC treatment, 13C label incorporation into lactate via the various metabolic pathways (red arrows) was similar to the pyruvate treatments. Oxidative metabolism via PDH resulted in reduced labeling of glutamate (red arrows), however labeling of glutamine via PC was restored with GLC treatment (green arrows). Compared to SAL, the restoration of astrocyte-specific PC metabolism by SP, EP, and GLC treatment may underlie their abilities to improve cerebral glucose utilization and reduce neuronal loss following CCI injury. CCI, controlled cortical impact; EP, ethyl pyruvate; GLC, glucose; Lac, lactate; PC, pyruvate carboxylase; PDH, pyruvate dehydrogenase; PPP, pentose phosphate pathway; PR, pyruvate recycling; SAL, saline; SP, sodium pyruvate; TCA, tricarboxylic acid cycle.
